Pathway figure: Effect of praziquantel on the differential expression of mouse hepatic genes and parasite ATP binding cassette transporter gene family members during Schistosoma mansoni infection
Paper: Effect of praziquantel on the differential expression of mouse hepatic genes and parasite ATP binding cassette transporter gene family members during Schistosoma mansoni infection. Melissa C. Sanchez, et al. PLoS Negl Trop Dis. 2017 Jun;11(6):e0005691. PMC5501684, F6
Text mining of the figure suggests these Homo sapiens genes: AN, FGF2, TGFA, SMAD7, MMP2, LALL

Caption: Signaling events in the fibrotic and stellate cell activation pathway at (A) 32, (B) 35, (C) 39 and (D) 46 days post infection in infected Vh treated (Sm_Vh) mice. Increasing expression in infected mice relative to uninfected mice is indicated by deeper blue shading. Decreased expression is shown in dark red. Non-expression and non-differential expression is indicated by a lack of shading.
